Relations of Homo sapiens HCP5B in Comparative Toxicogenomics Database, through Pathway Commons

HCP5B is affected by tebuconazole [PMID 30458266].